Lipopolysaccharide heptosyltransferase 1 (rfaC, PA5011)

Organism: Pseudomonas aeruginosa PAO1
General function: Involved in transferase activity, transferring glycosyl groups
Specific function: Heptose transfer to the lipopolysaccharide core. It transfers the innnermost heptose to [4'-P](3-deoxy-D-manno- octulosonic acid)2-IVA

Metabolites
(KDO)2-lipid A; ADP; ADP-L-glycero-beta-D-manno-heptose; ADP-L-Glycero-D-manno-heptose; Heptosyl-KDO2-lipid A; Hydrogen ion; KDO2-Lipid A

Gene Ontology
Function: catalytic activity; transferase activity; transferase activity, transferring glycosyl groups
Process: lipid biosynthetic process; lipid metabolic process; lipopolysaccharide biosynthetic process; metabolic process; primary metabolic process